# NOD1
Organism: Homo sapiens
Identifier: Q9Y239
Protein name: Nucleotide-binding oligomerization domain-containing protein 1

Regulation collected from pathway and interaction resources:
1. RIPK2 (Receptor-interacting serine/threonine-protein kinase 2) acts on NOD1 [DOMINO, DeathDomain, HINT, HPRD, InnateDB, IntAct, Macrophage, PhosphoPoint, SPIKE; PMID 10329646, 10224040, 11463746, 12459189, 17054981, 19337385, 22470564, 23300079, 29997244, 37398436, 19667203, 24958724, 10880512, 11894098, 16189514]
2. SUGT1 (Protein SGT1 homolog) activates NOD1 [HINT, InnateDB, KEGG; PMID 17420470, 17435760, 23935490]
3. NLRC4 (NLR family CARD domain-containing protein 4) inhibits NOD1 [InnateDB, Macrophage; PMID 15107016, 11472070]
4. NOD2 (Nucleotide-binding oligomerization domain-containing protein 2) inhibits NOD1 [Macrophage; PMID 15107016]
5. Signalling regulators without a cited paper, each activates NOD1: CDC42 [KEGG-MEDICUS]; IRF1 [Wang]; SGTA [KEGG]
6. MYC (Myc proto-oncogene protein) induces transcription of NOD1 [DoRothEA-A, HTRI, HTRIdb, RegNetwork, TRED, DoRothEA confidence A; PMID 12695333]
7. NR1I2 (Nuclear receptor subfamily 1 group I member 2) represses transcription of NOD1 [TRRUST, DoRothEA confidence D; PMID 14688115]
8. hsa-miR-298 targets the mRNA of NOD1 [miRTarBase; PMID 32353008]
9. Binding partners, no direction known: CARD6 [DeathDomain, HPRD, InnateDB; PMID 12775719]; CASP2 [HPRD, SPIKE; PMID 10329646, 16189514]; HSP90AA1 [HINT, InnateDB, Lit-BM-17, SPIKE; PMID 16083881, 17420470, 17435760, 25036637]; NOD1 [HINT, HPRD, InnateDB; PMID 10329646, 10880512, 18186648, 23300079]; TRIP6 [InnateDB, Wang; PMID 15657077]; UBC [HINT, Lit-BM-17; PMID 23300079, 25127239]

Intercellular roles and location: intracellular, plasma membrane, receptor